EC 1.5.1.40: 8-hydroxy-5-deazaflavin:NADPH oxidoreductase (BRENDA) (part 2 of 2)

Protein in Streptomyces griseus: studied in [Eker 1989]
Natural substrates and products in Streptomyces griseus: coenzyme F420 + NADPH + H+ -> reduced coenzyme F420 + NADP+ (the main function of this oxidoreductase is probably to provide cells with reduced 8-hydroxy-5-deazaflavin to be used in specific reduction reactions) [Eker 1989]
Substrates and products in Streptomyces griseus: 5'-O-methyl-7,8-didemethyl-8-hydroxyflavin + NADPH + H+ <=> 8-hydroxypyrimido[4,5-b]-2,4-(3H,10H)-dione + NADP+ (the enzyme has an absolute requirement for both the 5-deazaflavin structure and the presence of an 8-hydroxy group in the substrate) [Eker 1989]; 5-deaza-8-hydroxyisoalloxazine + NADPH + H+ -> 8-hydroxypyrimido[4,5-b]-2,4-(3H,10H)-dione + NADP+ (the enzyme has an absolute requirement for both the 5-deazaflavin structure and the presence of an 8-hydroxy group in the substrate) [Eker 1989]; 7,8-didemethyl-8-hydroxy-5-deazariboflavin 5'-phosphate + NADPH + H+ -> 1-deoxy-1-(8-hydroxy-2,4-dioxo-1,3,4,5-tetrahydropyrimido[4,5-b]quinolin-10(2H)-yl)-5-O-phospho-D-ribitol + NADP+ (the enzyme has an absolute requirement for both the 5-deazaflavin structure and the presence of an 8-hydroxy group in the substrate) [Eker 1989]; coenzyme F0 + NADPH + H+ -> reduced coenzyme F0 + NADP+ (i.e. 7,8-didemethyl-8-hydroxy-5-deazariboflavin. The enzyme has an absolute requirement for both the 5-deazaflavin structure and the presence of an 8-hydroxy group in the substrate) [Eker 1989]; coenzyme F420 + NADPH + H+ <=> reduced coenzyme F420 + NADP+ (the enzyme has an absolute requirement for both the 5-deazaflavin structure and the presence of an 8-hydroxy group in the substrate. No activity with NAD+) [Eker 1989]
Cofactors in Streptomyces griseus: NADP+ (can not be replaced by NAD+) [Eker 1989]; NADPH (can not be replaced by NADH) [Eker 1989]
Metals and ions in Streptomyces griseus: NaCl (maximal activity at 0.32 M) [Eker 1989]
KM in Streptomyces griseus: 0.0034 mM for coenzyme F420 (pH 6.0, 22°C) [Eker 1989]; 0.0057 mM for coenzyme F0 (pH 6.0, 22°C) [Eker 1989]; 0.0129 mM for reduced coenzyme F420 (pH 6.0, 22°C) [Eker 1989]; 0.0135 mM for 5'-O-methyl-7,8-didemethyl-8-hydroxyflavin (pH 6.0, 22°C) [Eker 1989]; 0.0144 mM for NADP+ (pH 6.0, 22°C) [Eker 1989]; 0.0155 mM for 7,8-didemethyl-8-hydroxy-5-deazariboflavin 5'-phosphate (pH 6.0, 22°C) [Eker 1989]; 0.0193 mM for 5-deaza-8-hydroxyisoalloxazine (pH 6.0, 22°C) [Eker 1989]; 0.0195 mM for NADPH (pH 6.0, 22°C) [Eker 1989]; 0.0775 mM for 8-hydroxypyrimido[4,5-b]-2,4-(3H,10H)-dione (pH 6.0, 22°C) [Eker 1989]
kcat in Streptomyces griseus: 3 s-1 for reduced coenzyme F420 (pH 6.0, 22°C) [Eker 1989]; 4.4 s-1 for 5-deaza-8-hydroxyisoalloxazine (pH 6.0, 22°C) [Eker 1989]; 6.5 s-1 for 5'-O-methyl-7,8-didemethyl-8-hydroxyflavin (pH 6.0, 22°C) [Eker 1989]; 10.23 s-1 for 8-hydroxypyrimido[4,5-b]-2,4-(3H,10H)-dione (pH 6.0, 22°C) [Eker 1989]; 12.15 s-1 for coenzyme F0 (pH 6.0, 22°C) [Eker 1989]; 17.22 s-1 for coenzyme F420 (pH 6.0, 22°C) [Eker 1989]; 35.57 s-1 for 7,8-didemethyl-8-hydroxy-5-deazariboflavin 5'-phosphate (pH 6.0, 22°C) [Eker 1989]
kcat/KM in Streptomyces griseus: 23 mM-1 s-1 for 5-deaza-8-hydroxyisoalloxazine (pH 6.0, 22°C) [Eker 1989]; 48 mM-1 s-1 for 5'-O-methyl-7,8-didemethyl-8-hydroxyflavin (pH 6.0, 22°C) [Eker 1989]; 132 mM-1 s-1 for 8-hydroxypyrimido[4,5-b]-2,4-(3H,10H)-dione (pH 6.0, 22°C) [Eker 1989]; 233 mM-1 s-1 for reduced coenzyme F420 (pH 6.0, 22°C) [Eker 1989]; 2132 mM-1 s-1 for coenzyme F0 (pH 6.0, 22°C) [Eker 1989]; 2295 mM-1 s-1 for 7,8-didemethyl-8-hydroxy-5-deazariboflavin 5'-phosphate (pH 6.0, 22°C) [Eker 1989]; 5065 mM-1 s-1 for coenzyme F420 (pH 6.0, 22°C) [Eker 1989]
Specific activity in Streptomyces griseus: 11.15 µmol/min/mg (pH 6.0, 22°C) [Eker 1989]
Function in Streptomyces griseus: physiological function (the main function of this oxidoreductase is probably to provide cells with reduced 8-hydroxy-5-deazaflavin to be used in specific reduction reactions. The last step of the tetracycline biosynthesis in Streptomyces aureofaciens in which 5a,11a-dehydrochlortetracycline is reduced to chlortetracycline is 8-hydroxy-5-deazaflavin-dependent, and the reducing equivalents are obtained from NADPH) [Eker 1989]
Subunits in Streptomyces griseus: dimer (2 * 28000, SDS-PAGE) [Eker 1989]
Molecular weight in Streptomyces griseus: 28000 Da (2 * 28000, SDS-PAGE) [Eker 1989]; 42000 Da (gel filtration) [Eker 1989]
pH optimum in Streptomyces griseus: 5.9 (reduction of 8-hydroxy-5-azaflavins) [Eker 1989]; 7.9 (oxidation of 8-hydroxy-5-azaflavins) [Eker 1989]
Temperature optimum in Streptomyces griseus: 22 °C (assay at) [Eker 1989]
Stability in Streptomyces griseus: in 0.08 M NaCl a half-life of 9 h is found which increased to greater than 6000 h in 1 M NaCl (both in the presence of 2% ethylene glycol) [Eker 1989]
Storage in Streptomyces griseus: 4°C, activity in crude extract is stable for a month [Eker 1989]
Organic solvents in Streptomyces griseus: Ethylene glycol (enhanced the stability: half-life increased from 9 to 750 h in 18% ethylene glycol (in 0.08 M NaCl)) [Eker 1989]; Tween-80 (0.17% decreases half-life by a factor of approximately 3) [Eker 1989]
Names used in Streptomyces griseus: 8-OH-5dFl:NADPH oxidoreductase [Eker 1989]

Protein in Methanobrevibacter smithii: Msm_0049 (A5UJ76) [Sharma 2011, Cuccioloni 2020]
Natural substrates and products in Methanobrevibacter smithii: reduced coenzyme F420 + NADP+ <=> oxidized coenzyme F420 + NADPH + H+ [Cuccioloni 2020]
Cofactors in Methanobrevibacter smithii: NADP+ [Cuccioloni 2020]; NADPH [Cuccioloni 2020]
Inhibitors (-) in Methanobrevibacter smithii: inhibitor prediction studies reveal that lovastatin and compactin (mevastatin) produced more affinity for model structure of NADP oxidoreducatse as compared to F420. It indicates that the lovastatin and compactin (mevastatin) compounds (negative regulator) may act as potential inhibitor of F420 dependent NADP oxidoreducatse protein [Sharma 2011]; aphloiol [Cuccioloni 2020]; Baicalin [Cuccioloni 2020]; beta-D-glucose pentaacetate [Cuccioloni 2020]; frangulin A [Cuccioloni 2020]; mangiferin [Cuccioloni 2020]; inhibitor screening in a set of more than 8,000 naturally occurring small ligands and molecular docking, overview. Molecular flexibility, the number of H-bond acceptors and donors, the extent of hydrophobic interactions, and the exposure to the solvent are the major discriminants in determining the affinity of the ligands for enzyme FNO, that act in a competitive nature of the compounds of interest with NADP+ for the same site, causing a decrease in F420 reduction rates. Effects of pH and ionic strength on complex affinity [Cuccioloni 2020]; ononin [Cuccioloni 2020]; trans-5-O-caffeoyl-D-quinate [Cuccioloni 2020]; ZINC05409525 [Cuccioloni 2020]; ZINC05409527 [Cuccioloni 2020]; ZINC05409530 [Cuccioloni 2020]; ZINC08951913 [Cuccioloni 2020]; ZINC08951914 [Cuccioloni 2020]; ZINC15449243 [Cuccioloni 2020]; ZINC2120951 [Cuccioloni 2020]; ZINC35442308 [Cuccioloni 2020]; ZINC39205376 [Cuccioloni 2020]; ZINC5449241 [Cuccioloni 2020]; ZINC9271779 [Cuccioloni 2020]
Ki in Methanobrevibacter smithii: 0.000045 mM for Baicalin (pH 6.0, 37°C) [Cuccioloni 2020]; 0.000047 mM for frangulin A (pH 6.0, 37°C) [Cuccioloni 2020]; 0.000205 mM for ononin (pH 6.0, 37°C) [Cuccioloni 2020]; 0.00021 mM for trans-5-O-caffeoyl-D-quinate (pH 6.0, 37°C) [Cuccioloni 2020]; 0.00065 mM for mangiferin (pH 6.0, 37°C) [Cuccioloni 2020]; 0.00097 mM for ZINC2120951 (pH 6.0, 37°C) [Cuccioloni 2020]; 0.00107 mM for ZINC9271779 (pH 6.0, 37°C) [Cuccioloni 2020]; 0.00122 mM for ZINC35442308 (pH 6.0, 37°C) [Cuccioloni 2020]; 0.00396 mM for beta-D-glucose pentaacetate (pH 6.0, 37°C) [Cuccioloni 2020]
Function in Methanobrevibacter smithii: FNO from Methanobrevibacter smithii is homology-modelled using the 3D structure FNO from Archaeoglobus fulgidus as template. The computationally validated predictive model consists of a major globular core, with 44% helices (41% alpha-helices, 3% 3(10)-helices), 22% beta-sheets content, and extensive polar surfaces, catalytic site structure revealing a negatively polarized narrow pocket surrounded by positively polarized surfaces, this opposite polarity being among the pivotal factors determining the selectivity for both substrate and (most likely) site-directed ligands/inhibitors, molecular docking, detailed overview [Cuccioloni 2020]; physiological function (the enzyme catalyses the bidirectional electron transfer between NADP+ and F420H2 during the intestinal production of CH4 from CO2) [Cuccioloni 2020]
pH optimum in Methanobrevibacter smithii: 6 (assay at) [Cuccioloni 2020]
Temperature optimum in Methanobrevibacter smithii: 37 °C (assay at) [Cuccioloni 2020]
Names used in Methanobrevibacter smithii: F420-dependent NADP oxidoreductase [Sharma 2011]; Fno [Cuccioloni 2020]; Msm_0049 [Cuccioloni 2020]

Protein in Methanococcus vannielii: studied in [Yamazaki 1980a, Yamazaki 1980b]
Natural substrates and products in Methanococcus vannielii: reduced coenzyme F420 + NADP+ -> coenzyme F420 + NADPH + H+ [Yamazaki 1980b]
Substrates and products in Methanococcus vannielii: 1,5-dihydro-8-hydroxy-5-deazaflavin + NADP+ <=> 8-hydroxy-5-deazaflavin + NADPH + H+ (the kcat value of the forward reaction is 24 times greater than that of the reverse reaction, thus the production of NADPH at pH 7.0 is more favorable than its consumption) [Yamazaki 1980a]; reduced coenzyme F420 + NADP+ -> coenzyme F420 + NADPH + H+ (direct hydride transfer process, A side-specific, with respect to the prochiral center C5 of the dihydro-8-hydroxy-5-deazaflavin cofactor) [Yamazaki 1980b]
Inhibitors (-) in Methanococcus vannielii: 4-Chloromercuriphenyl sulfonate [Yamazaki 1980a]; iodoacetamide [Yamazaki 1980a]
KM in Methanococcus vannielii: 0.0028 mM for 1,5-dihydro-8-hydroxy-5-deazaflavin (pH 7.0, 20°C) [Yamazaki 1980a]; 0.008 mM for 8-hydroxy-5-deazaflavin (pH 7.0, 20°C) [Yamazaki 1980a]; 0.0104 mM for NADPH (pH 7.0, 20°C) [Yamazaki 1980a]; 0.0137 mM for NADP+ (pH 7.0, 20°C) [Yamazaki 1980a]
kcat in Methanococcus vannielii: 7.37 s-1 for NADP+ (pH 7.0, 20°C) [Yamazaki 1980a]; 7.37 s-1 for 1,5-dihydro-8-hydroxy-5-deazaflavin (pH 7.0, 20°C) [Yamazaki 1980a]; 175 s-1 for NADPH (pH 7.0, 20°C) [Yamazaki 1980a]; 175 s-1 for 8-hydroxy-5-deazaflavin (pH 7.0, 20°C) [Yamazaki 1980a]
Specific activity in Methanococcus vannielii: 1.79 µmol/min/mg (pH 7.0, 20°C) [Yamazaki 1980a]
Subunits in Methanococcus vannielii: dimer (2 * 43000, SDS-PAGE) [Yamazaki 1980a]
Molecular weight in Methanococcus vannielii: 43000 Da (2 * 43000, SDS-PAGE) [Yamazaki 1980a]; 85000 Da (gel filtration) [Yamazaki 1980a]
pH optimum in Methanococcus vannielii: 4.8 (reaction with 8-hydroxy-5-deazaflavin + NADPH) [Yamazaki 1980a]; 7.9 (reaction with 1,5-dihydro-8-hydroxyy-5-deazaflavin + NADP+) [Yamazaki 1980a]
Temperature optimum in Methanococcus vannielii: 17-20 °C [Yamazaki 1980a]
Storage in Methanococcus vannielii: -75°C, 2 months, at low concentration (0.066 mg/ml), in the presence of ethylene glycol, 20% (v/v), no loss of activity [Yamazaki 1980a]; 4°C, at low concentration (0.066 mg/ml), in the presence of ethylene glycol, 20% (v/v), 22% of the activity is lost [Yamazaki 1980a]; 4°C, at low concentration (0.066 mg/ml), the purified enzyme loses 84% of its activity in 2 days [Yamazaki 1980a]
Names used in Methanococcus vannielii: 8-hydroxy-5-deazaflavin-dependent NADP+ reductase (the enzyme is a component of the formate NADP+ oxidoreductase system of Methanococcus vannielii) [Yamazaki 1980a]; 5-deazaflavin-NADP+ reductase [Yamazaki 1980b]; 8-hydroxy-5-deazaflavin-dependent NADP+ reductase [Yamazaki 1980b]

Protein in Methanogenium organophilum: fno (P80951) [Berk 1997]
Substrates and products in Methanogenium organophilum: reduced coenzyme F420 + NADP+ <=> oxidized coenzyme F420 + NADPH + H+ (the enzyme exhibits a sequential kinetic mechanism) [Berk 1997]
KM in Methanogenium organophilum: 0.04 mM for reduced coenzyme F420 (pH 8.0, 30°C) [Berk 1997]; 0.05 mM for NADPH (pH 6.0, 30°C) [Berk 1997]; 0.1 mM for NADP+ (pH 8.0, 30°C) [Berk 1997]; 0.1 mM for oxidized coenzyme F420 (pH 6.0, 30°C) [Berk 1997]
Specific activity in Methanogenium organophilum: 15.1 µmol/min/mg (pH 8.0, 30°C, cell extract) [Berk 1997]; 998 µmol/min/mg (pH 8.0, 30°C, purified enzyme) [Berk 1997]
Subunits in Methanogenium organophilum: x * 28000, SDS-PAGE [Berk 1997]
Molecular weight in Methanogenium organophilum: 28000 Da (x * 28000, SDS-PAGE) [Berk 1997]; 90000 Da (gradient gel electrophoresis under nondenaturating conditions) [Berk 1997]
pH optimum in Methanogenium organophilum: 5.5 (pH optimum for reduction of oxidized coenzyme F420 with NADPH) [Berk 1997]; 9.2 (pH optimum for reduction of NADP+ with reduced coenzyme F420) [Berk 1997]
pH range in Methanogenium organophilum: 7.5-10 (pH 7.5: about 50% of maximal activity, pH 10.0: about 90% of maximal activity, reduction of NADP+ with reduced coenzyme F420) [Berk 1997]
Temperature optimum in Methanogenium organophilum: 34 °C [Berk 1997]
Storage in Methanogenium organophilum: 4°C or -20°C, enzyme solution is stable for several weeks [Berk 1997]
Oxidation stability in Methanogenium organophilum: stable under oxic conditions [Berk 1997]
Names used in Methanogenium organophilum: F420-dependent NADP reductase [Berk 1997]

Protein in Methanothermobacter thermautotrophicus: fno (D9PVP5) [Berk 1998]
Substrates and products in Methanothermobacter thermautotrophicus: oxidized coenzyme F420 + NADPH + H+ -> reduced coenzyme F420 + NADP+ [Berk 1998]
KM in Methanothermobacter thermautotrophicus: 0.05 mM for NADPH (pH 6.0, temperature not specified in the publication) [Berk 1998]; 0.07 mM for NADP+ (pH 8.0, temperature not specified in the publication) [Berk 1998]; 0.15 mM for reduced coenzyme F420 (pH 8.0, temperature not specified in the publication) [Berk 1998]; 0.3 mM for oxidized coenzyme F420 (pH 6.0, temperature not specified in the publication) [Berk 1998]
Subunits in Methanothermobacter thermautotrophicus: homotetramer (4 * 28000, SDS-PAGE) [Berk 1998]; homotetramer (4 * 23500, calculated from sequence) [Berk 1998]
Molecular weight in Methanothermobacter thermautotrophicus: 23500 Da (4 * 23500, calculated from sequence) [Berk 1998]; 28000 Da (4 * 28000, SDS-PAGE) [Berk 1998]; 110000 Da (gel filtration) [Berk 1998]
pH optimum in Methanothermobacter thermautotrophicus: 3.5 (reduction of oxidized coenzyme F420 with NADPH) [Berk 1998]; 8 (reduction of NADP+ with reduced F420H2) [Berk 1998]
pI in Methanothermobacter thermautotrophicus: 4.6 (calculated from sequence) [Berk 1998]
Storage in Methanothermobacter thermautotrophicus: 4°C, purified enzyme at a protein concentration of 20 mg/ml is completely stable when stored at 4°C in 50 mM Tricine/KOH pH 8.0 containing 0.2 M KCl [Berk 1998]
Crystal structure in Methanothermobacter thermautotrophicus: hanging drop method, 4°C [Berk 1998]
Cloning in Methanothermobacter thermautotrophicus: overexpression in Escherichia coli [Berk 1998]
Names used in Methanothermobacter thermautotrophicus: F420H2:NADP oxidoreductase [Berk 1998]

Protein in Methanosphaera stadtmanae: studied in [Elias 2000]
Natural substrates and products in Methanosphaera stadtmanae: reduced coenzyme F420 + NADP+ <=> coenzyme F420 + NADPH + H+ [Elias 2000]
KM in Methanosphaera stadtmanae: 0.0077 mM for reduced coenzyme F420 (pH and temperature not specified in the publication) [Elias 2000]; 0.0625 mM for coenzyme F420 (pH and temperature not specified in the publication) [Elias 2000]; 0.142 mM for NADPH (pH and temperature not specified in the publication) [Elias 2000]; 0.37 mM for NADP+ (pH and temperature not specified in the publication) [Elias 2000]
Subunits in Methanosphaera stadtmanae: trimer (1 * 60000 (alpha) + 1 * 50000 (beta) + 1 * 45000 (gamma), SDS-PAGE) [Elias 2000]
Molecular weight in Methanosphaera stadtmanae: 45000 Da (1 * 60000 (alpha) + 1 * 50000 (beta) + 1 * 45000 (gamma), SDS-PAGE) [Elias 2000]; 50000 Da (1 * 60000 (alpha) + 1 * 50000 (beta) + 1 * 45000 (gamma), SDS-PAGE) [Elias 2000]; 60000 Da (1 * 60000 (alpha) + 1 * 50000 (beta) + 1 * 45000 (gamma), SDS-PAGE) [Elias 2000]; 148000 Da (gel filtration, native PAGE) [Elias 2000]
pH optimum in Methanosphaera stadtmanae: 6 (reduction of coenzyme F420) [Elias 2000]; 8.5 (reduction of NADP+) [Elias 2000]
Stability in Methanosphaera stadtmanae: neither high salt or protease inhibitors were effective in stabilizing the activity of the partially purified enzyme [Elias 2000]; precipitation with (NH4)2SO4 reduces the stability of the enzyme [Elias 2000]
Names used in Methanosphaera stadtmanae: NADP+:F420 oxidoreductase [Elias 2000]

Protein in Halobacterium salinarum: studied in [de Wott 1987]
Substrates and products in Halobacterium salinarum: 5-deaza-8-hydroxy-10-methylisoalloxazine + NADPH + H+ -> ? + NADP+ [de Wott 1987]
Metals and ions in Halobacterium salinarum: NaCl (maximal concentration at 5.3 M NaCl) [de Wott 1987]
Specific activity in Halobacterium salinarum: 363 µmol/min/mg (pH 5.4, 22°C) [de Wott 1987]
pH optimum in Halobacterium salinarum: 5.4 [de Wott 1987]
pH range in Halobacterium salinarum: 4.3-6.7 (pH 4.3: about 50% of maximal activity, pH 6.7: about 50% of maximal activity) [de Wott 1987]
Temperature optimum in Halobacterium salinarum: 22 °C (assay at) [de Wott 1987]; 35 °C [de Wott 1987]
Temperature range in Halobacterium salinarum: 15-50 °C (15°C: about 45% of maximal activity, 50°C: about 45% of maximal activity) [de Wott 1987]
Purification in Halobacterium salinarum: partial [de Wott 1987]
Names used in Halobacterium salinarum: 8-OH-5-deazaflavin:NADPH oxidoreductase [de Wott 1987]

Protein in Kitasatospora aureofaciens: studied in [Novotna 1989]
Substrates and products in Kitasatospora aureofaciens: coenzyme F0 + NADPH + H+ -> reduced coenzyme F0 + NADP+ (i.e. 7,8-didemethyl-8-hydroxy-5-deazariboflavin. The enzyme has an absolute requirement for both the 5-deazaflavin structure and the presence of an 8-hydroxy group in the substrate) [Novotna 1989]; coenzyme F420 + NADPH + H+ -> reduced coenzyme F420 + NADP+ (the enzyme has an absolute requirement for both the 5-deazaflavin structure and the presence of an 8-hydroxy group in the substrate. No activity with NAD+) [Novotna 1989]
Cofactors in Kitasatospora aureofaciens: NADP+ (no activity with NAD+) [Novotna 1989]; NADPH (no activity with NADH) [Novotna 1989]
Source tissue in Kitasatospora aureofaciens: mycelium [Novotna 1989]; spore [Novotna 1989]
pH optimum in Kitasatospora aureofaciens: 7.4 (assay at) [Novotna 1989]
Temperature optimum in Kitasatospora aureofaciens: 37 °C (assay at) [Novotna 1989]

Protein in Streptomyces rimosus: studied in [Novotna 1989]
Substrates and products in Streptomyces rimosus: coenzyme F0 + NADPH + H+ -> reduced coenzyme F0 + NADP+ (i.e. 7,8-didemethyl-8-hydroxy-5-deazariboflavin. The enzyme has an absolute requirement for both the 5-deazaflavin structure and the presence of an 8-hydroxy group in the substrate) [Novotna 1989]; coenzyme F420 + NADPH + H+ -> reduced coenzyme F420 + NADP+ (the enzyme has an absolute requirement for both the 5-deazaflavin structure and the presence of an 8-hydroxy group in the substrate. No activity with NAD+) [Novotna 1989]
Cofactors in Streptomyces rimosus: NADP+ (no activity with NAD+) [Novotna 1989]; NADPH (no activity with NADH) [Novotna 1989]
Source tissue in Streptomyces rimosus: mycelium [Novotna 1989]
pH optimum in Streptomyces rimosus: 7.4 (assay at) [Novotna 1989]
Temperature optimum in Streptomyces rimosus: 37 °C (assay at) [Novotna 1989]

Protein in Archaea: methanogenic [Hossain 2015]
Natural substrates and products in Archaea: reduced coenzyme F420 + NADP+ <=> oxidized coenzyme F420 + NADPH + H+ [Hossain 2015]
Substrates and products in Archaea: F420 and the F420 redox moiety, FO, are phenolic 5-deazaflavin cofactors that complement nicotinamide and flavin redox coenzymes in biochemical oxidoreductases and photocatalytic systems. Specifically, these 5-deazaflavins lack the single electron reactivity with O2 of riboflavin-derived coenzymes (FMN and FAD), and, in general, have a more negative redox potential than NAD(P)+. A convenient synthesis of FO is achieved by improving the redox stability of synthetic intermediates containing a polar, electron-rich aminophenol fragment, Fno enzyme activity is restored with FO in the absence of F420, method optimization, overview [Hossain 2015]
KM in Archaea: analysis of the F420 redox moiety (FO)-dependent NADP+/NADPH redox process by stopped-flow spectrophotometry, steady state kinetics, overview [Hossain 2015]
Function in Archaea: physiological function (F420-dependent NADP+ oxidoreductase (Fno) is critical to the conversion of CO2 to CH4 by methanogenic archaea, while the F420 redox moiety, FO, functions as a light-harvesting agent in DNA repair) [Hossain 2015]
Names used in Archaea: F420-dependent NADP+ oxidoreductase [Hossain 2015]; Fno [Hossain 2015]

Protein in Methanobacterium palustre: studied in [Berk 1997]
Substrates and products in Methanobacterium palustre: reduced coenzyme F420 + NADP+ <=> oxidized coenzyme F420 + NADPH + H+ [Berk 1997]
Specific activity in Methanobacterium palustre: 0.3 µmol/min/mg (pH 8.0, 37°C, cell extract) [Berk 1997]
Temperature optimum in Methanobacterium palustre: 37 °C (assay at) [Berk 1997]
Names used in Methanobacterium palustre: F420-dependent NADP reductase [Berk 1997]

Protein in Methanoculleus thermophilus: studied in [Berk 1997]
Substrates and products in Methanoculleus thermophilus: reduced coenzyme F420 + NADP+ <=> oxidized coenzyme F420 + NADPH + H+ [Berk 1997]
Specific activity in Methanoculleus thermophilus: 0.04 µmol/min/mg (pH 8.0, 55°C, cell extract) [Berk 1997]
Temperature optimum in Methanoculleus thermophilus: 55 °C (assay at) [Berk 1997]
Names used in Methanoculleus thermophilus: F420-dependent NADP reductase [Berk 1997]

Protein in Methanofollis liminatans: studied in [Berk 1997]
Substrates and products in Methanofollis liminatans: reduced coenzyme F420 + NADP+ <=> oxidized coenzyme F420 + NADPH + H+ [Berk 1997]
Specific activity in Methanofollis liminatans: 0.06 µmol/min/mg (pH 8.0, 37°C, cell extract) [Berk 1997]
Temperature optimum in Methanofollis liminatans: 37 °C (assay at) [Berk 1997]
Names used in Methanofollis liminatans: F420-dependent NADP reductase [Berk 1997]

Protein in Kitasatospora aureofaciens 84/25 / Streptomyces rimosus P: studied in [Novotna 1989]
Substrates and products in Kitasatospora aureofaciens 84/25 / Streptomyces rimosus P: coenzyme F0 + NADPH + H+ -> reduced coenzyme F0 + NADP+ (i.e. 7,8-didemethyl-8-hydroxy-5-deazariboflavin. The enzyme has an absolute requirement for both the 5-deazaflavin structure and the presence of an 8-hydroxy group in the substrate) [Novotna 1989]; coenzyme F420 + NADPH + H+ -> reduced coenzyme F420 + NADP+ (the enzyme has an absolute requirement for both the 5-deazaflavin structure and the presence of an 8-hydroxy group in the substrate. No activity with NAD+) [Novotna 1989]

Protein in Methanobacterium palustre DSM 3108 / Methanoculleus thermophilus DSM 3915 / Methanofollis liminatans DSM 4140: studied in [Berk 1997]
Substrates and products in Methanobacterium palustre DSM 3108 / Methanoculleus thermophilus DSM 3915 / Methanofollis liminatans DSM 4140: reduced coenzyme F420 + NADP+ <=> oxidized coenzyme F420 + NADPH + H+ [Berk 1997]

Protein in Methanogenium organophilum DSM 3596: fno (P80951) [Berk 1997]
Substrates and products in Methanogenium organophilum DSM 3596: reduced coenzyme F420 + NADP+ <=> oxidized coenzyme F420 + NADPH + H+ (the enzyme exhibits a sequential kinetic mechanism) [Berk 1997]

Protein in Methanobrevibacter smithii DSM 861: Msm_0049 (A5UJ76) [Sharma 2011, Cuccioloni 2020]
Natural substrates and products in Methanobrevibacter smithii DSM 861: reduced coenzyme F420 + NADP+ <=> oxidized coenzyme F420 + NADPH + H+ [Cuccioloni 2020]

Protein in Methanothermobacter thermautotrophicus DSM 2133: fno (D9PVP5) [Berk 1998]
Substrates and products in Methanothermobacter thermautotrophicus DSM 2133: oxidized coenzyme F420 + NADPH + H+ -> reduced coenzyme F420 + NADP+ [Berk 1998]

Protein in Halobacterium salinarum NRC34001: studied in [de Wott 1987]
Substrates and products in Halobacterium salinarum NRC34001: 5-deaza-8-hydroxy-10-methylisoalloxazine + NADPH + H+ -> ? + NADP+ [de Wott 1987]

Protein in Methanococcus vannielii DSM 1224: studied in [Yamazaki 1980a]
Substrates and products in Methanococcus vannielii DSM 1224: 1,5-dihydro-8-hydroxy-5-deazaflavin + NADP+ <=> 8-hydroxy-5-deazaflavin + NADPH + H+ (the kcat value of the forward reaction is 24 times greater than that of the reverse reaction, thus the production of NADPH at pH 7.0 is more favorable than its consumption) [Yamazaki 1980a]

Protein in Methanosphaera stadtmanae DSM 3091: studied in [Elias 2000]
Natural substrates and products in Methanosphaera stadtmanae DSM 3091: reduced coenzyme F420 + NADP+ <=> coenzyme F420 + NADPH + H+ [Elias 2000]

Protein in Methanobrevibacter smithii ATCC 35061 / Methanobrevibacter smithii OCM 144 / Methanobrevibacter smithii PS: Msm_0049 (A5UJ76) [Cuccioloni 2020]
Natural substrates and products in Methanobrevibacter smithii ATCC 35061 / Methanobrevibacter smithii OCM 144 / Methanobrevibacter smithii PS: reduced coenzyme F420 + NADP+ <=> oxidized coenzyme F420 + NADPH + H+ [Cuccioloni 2020]

References:
[Novotna 1989] Novotna, J.; Neuzil, J.; Hostalek, Z. Spectrophotometric identification of 8-hydroxy-5-deazaflavin. NADPH oxidoreductase activity in Streptomyces producing tetracyclines (1989), FEMS Microbiol. Lett., 59, 241-246.
[Eker 1989] Eker, A.P.; Hessels, J.K.; Meerwaldt, R. Characterization of an 8-hydroxy-5-deazaflavin:NADPH oxidoreductase from Streptomyces griseus (1989), Biochim. Biophys. Acta, 990, 80-86.
[Berk 1997] Berk, H.; Thauer, R.K. Function of coenzyme F420-dependent NADP reductase in methanogenic archaea containing an NADP-dependent alcohol dehydrogenase (1997), Arch. Microbiol., 168, 396-402.
[Sharma 2011] Sharma, A.; Chaudhary, P.P.; Sirohi, S.K.; Saxena, J. Structure modeling and inhibitor prediction ofNADP oxidoreductase enzyme from Methanobrevibacter smithii (2011), Bioinformation, 6, 15-19.
[Berk 1998] Berk, H.; Thauer, R.K. F420H2:NADP oxidoreductase from Methanobacterium thermoautotrophicum: identification of the encoding gene via functional overexpression in Escherichia coli (1998), FEBS Lett., 438, 124-126.
[de Wott 1987] de Wott, L.E.A.; Eker, A.P.M. 8-Hydroxy-5-deazaflavin-dependent electron transfer in the extreme halophile Halobacterium cutirubrum (1987), FEMS Microbiol. Lett., 48(1-2), 121-125.
[Yamazaki 1980a] Yamazaki, S.; Tsai, L. Purification and properties of 8-hydroxy-5-deazaflavin-dependent NADP+ reductase from Methanococcus vannielii (1980), J. Biol. Chem., 255, 6462-6465.
[Elias 2000] Elias, D.A.; Juck, D.F.; Berry, K.A.; Sparling, R. Purification of the NADP+:F420 oxidoreductase of Methanosphaera stadtmanae (2000), Can. J. Microbiol., 46, 998-1003.
[Yamazaki 1980b] Yamazaki, S.; Tsai, L.; Stadtman, T.C.; Jacobson, F.S.; Walsh, C. Stereochemical studies of 8-hydroxy-5-deazaflavin-dependent NADP+ reductase from Methanococcus vannielii. (1980), J. Biol. Chem., 255, 9025-9027.
[Hossain 2015] Hossain, M.S.; Le, C.Q.; Joseph, E.; Nguyen, T.Q.; Johnson-Winters, K.; Foss, F.W. Convenient synthesis of deazaflavin cofactor FO and its activity in F420-dependent NADP reductase (2015), Org. Biomol. Chem., 13, 5082-5085 .
[Cuccioloni 2020] Cuccioloni, M.; Bonfili, L.; Cecarini, V.; Cocchioni, F.; Petrelli, D.; Crotti, E.; Zanchi, R.; Eleuteri, A.M.; Angeletti, M. Structure/activity virtual screening and in vitro testing of small molecule inhibitors of 8-hydroxy-5-deazaflavin NADPH oxidoreductase from gut methanogenic bacteria (2020), Sci. Rep., 10, 13150 .